A drug

## Properties
Formula: C12H20N2O4S. HCl
Exact mass: 324.0911
Mol weight: 324.83

## Efficacy
Bronchodilator, beta2-Adrenergic receptor agonist

## Targets
ADRB2

## Pathways of the targets
cAMP signaling pathway (hsa04024)
Neuroactive ligand-receptor interaction (hsa04080)

This drug is Soterenol hydrochloride (USAN).
KEGG drug D05902

## Classification
Target-based classification of drugs > G Protein-coupled receptors > Rhodopsin family > Adrenaline > ADRB2

## Comment
Phenethylamine derivative

## Cross-references
CAS: 14816-67-2
PubChem: 47207561
LigandBox: D05902
J-GLOBAL: J327.456J
